# tetrahydromethanopterin S-methyltransferase subunit H
KEGG ortholog K00584
Symbol: mtrH
EC: 7.2.1.4

[Reactions catalysed]
  5-Methyl-5,6,7,8-tetrahydromethanopterin + Coenzyme M + 2 Sodium cation(side 1) <=> 5,6,7,8-Tetrahydromethanopterin + 2-(Methylthio)ethanesulfonate + 2 Sodium cation(side 2) (R04347)
  5-Methyl-H4SPT + Coenzyme M + 2 Sodium cation(side 1) <=> Tetrahydrosarcinapterin + 2-(Methylthio)ethanesulfonate + 2 Sodium cation(side 2) (R12291)

[Pathways]
  Methane metabolism (map00680)
  Metabolic pathways (map01100)
  Microbial metabolism in diverse environments (map01120)
  Carbon metabolism (map01200)

[Modules]
  Methanogenesis, acetate => methane (M00357)
  Methanogenesis, CO2 => methane (M00567)

[Functional classification]
  Enzymes > 7. Translocases > 7.2  Catalysing the translocation of inorganic cations > 7.2.1  Linked to oxidoreductase reactions > 7.2.1.4  tetrahydromethanopterin S-methyltransferase

[Cross-references]
  COG: COG1962
  GO: 0030269

[References]
  Hippler B and Thauer RK. The energy conserving methyltetrahydromethanopterin:coenzyme M methyltransferase complex from methanogenic archaea: function of the subunit MtrH. FEBS Lett 449:165-8 (1999) doi:10.1016/s0014-5793(99)00429-9
  Welander PV and Metcalf WW. Loss of the mtr operon in Methanosarcina blocks growth on methanol, but not methanogenesis, and reveals an unknown methanogenic pathway. Proc Natl Acad Sci U S A 102:10664-9 (2005) doi:10.1073/pnas.0502623102
